Organism: Salmonella choleraesuis (strain SC-B67)

Sub-pathway: D-glucose from alpha,alpha-trehalose
Step 1 of 1: Cytoplasmic trehalase, gene treF (SCH_3537), UniProt Q57IL9, EC 3.2.1.28
  alpha,alpha-trehalose + H2O = alpha-D-glucose + beta-D-glucose [RHEA:32675]
  Location: Cytoplasm
  Function: Hydrolyzes trehalose to glucose. Could be involved, in cells returning to low osmolarity conditions, in the utilization of the accumulated cytoplasmic trehalose, which was synthesized in response to high osmolarity.
  Evidence for the pathway: by sequence model

Pathway: trehalose degradation (glycan degradation) in Salmonella choleraesuis (strain SC-B67).
